Molybdoenzyme molybdenum cofactor (cpd19503) in ModelSEED biochemistry

formula C10H10MoN5O8PS2, charge -2, mass 523.0

Synonyms: Mo-molybdopterin; MoCo (dioxyo); MoO2(OH)Dtpp-mP; MoO2-Mo-MPT; MoO2-molybdopterin cofactor; Molybdenum cofactor; molybdenum cofactor; molybdenum cofactor (dioxyo)

KEGG C18237; MetaCyc CPD-8123; ChEBI 71302

Formed in:
- H+ + Molybdate + Adenylated molybdopterin => H2O + AMP + Molybdoenzyme molybdenum cofactor (rxn16583, EC 2.10.1.1)
Consumed in:
- 2 H+ + L-Cysteine + Molybdoenzyme molybdenum cofactor => H2O + L-Alanine + MoOS(OH)Dtpp-mP (rxn24844, EC 2.8.1.9)
- GTP + H+ + Molybdoenzyme molybdenum cofactor <=> PPi + MGD (rxn26021, EC 2.7.7.77)
- CTP + H+ + Molybdoenzyme molybdenum cofactor <=> PPi + Mast cell degranulating peptide (rxn26361, EC 2.7.7.76)
- L-Cysteine + Molybdoenzyme molybdenum cofactor <=> L-Alanine + MoOS(OH)Dtpp-mP (rxn30958)
- H+ + Molybdopterin + Molybdoenzyme molybdenum cofactor => H2O + bis(molybdenum cofactor) (rxn41683)
- ATP + H+ + Molybdoenzyme molybdenum cofactor <=> PPi + MAD (rxn46026)
- L-Cysteine + Molybdoenzyme molybdenum cofactor + Donor-H2 <=> H2O + L-Alanine + Acceptor + MoOS(OH)Dtpp-mP (rxn48568, EC 2.8.1.9)
- 2 H+ + L-Cysteine + Molybdoenzyme molybdenum cofactor + Donor-H2 <=> H2O + L-Alanine + MoOS(OH)Dtpp-mP + Sulfur-Acceptors (rxn51575)
- 2 GTP + 3 H+ + Molybdopterin + Molybdoenzyme molybdenum cofactor <=> H2O + 2 PPi + Mo(Dtpp-mGDP)2 (rxn58860)